Published model iMO1056: Cell Envelope Biosynthesis
Organism: Pseudomonas aeruginosa PAO1
23 reactions and 27 genes.
The model file names no subsystems; reactions are grouped by the subsystem or pathway that their identifiers have in BiGG, VMH, KEGG or MetaCyc, so a group may be only a fragment of its pathway.

1. ethanolamine ammonia-lyase, EC 4.3.1.7
   Ethanolamine -> Acetaldehyde + Ammonium  (cytosol)
   Genes: eutB [PA4024] and PA4025

2. glucosamine-1-phosphate N-acetyltransferase, EC 2.3.1.157, 2.3.1.4
   Acetyl-CoA + D-Glucosamine 1-phosphate -> N-Acetyl-D-glucosamine 1-phosphate + CoA + H+  (cytosol)
   Genes: glmU [PA5552]

3. UDP-N-acetylglucosamine diphosphorylase, EC 2.7.7.23
   N-Acetyl-D-glucosamine 1-phosphate + H+ + UTP -> Diphosphate + UDP-N-acetyl-D-glucosamine  (cytosol)
   Genes: glmU [PA5552]

4. UDP-N-acetylglucosamine 2-epimerase, EC 5.1.3.14
   UDP-N-acetyl-D-glucosamine <-> UDP-N-acetyl-D-mannosamine  (cytosol)
   Genes: wbpI [PA3148]

5. UDP-N-acetylglucosamine 1-carboxyvinyltransferase, EC 2.5.1.7
   Phosphoenolpyruvate + UDP-N-acetyl-D-glucosamine -> Phosphate + UDP-N-acetyl-3-O-(1-carboxyvinyl)-D-glucosamine  (cytosol)
   Genes: murA [PA4450]

6. UDP-N-acetylenolpyruvoylglucosamine reductase, EC 1.3.1.98
   H+ + NADPH + UDP-N-acetyl-3-O-(1-carboxyvinyl)-D-glucosamine -> NADP+ + UDP-N-acetylmuramate  (cytosol)
   Genes: murB [PA2977]

7. UDP-N-acetylmuramoyl-L-alanine synthetase, EC 6.3.2.8
   L-Alanine + ATP + UDP-N-acetylmuramate -> ADP + H+ + Phosphate + UDP-N-acetylmuramoyl-L-alanine  (cytosol)
   Genes: murC [PA4411]

8. UDP-N-acetylmuramoyl-L-alanyl-D-glutamate synthetase, EC 6.3.2.9
   ATP + D-Glutamate + UDP-N-acetylmuramoyl-L-alanine -> ADP + H+ + Phosphate + UDP-N-acetylmuramoyl-L-alanyl-D-glutamate  (cytosol)
   Genes: murD [PA4414]

9. UDP-N-acetylmuramoyl-L-alanyl-D-glutamyl-meso-2,6-diaminopimelate synthetase, EC 6.3.2.13
   meso-2,6-Diaminoheptanedioate + ATP + UDP-N-acetylmuramoyl-L-alanyl-D-glutamate -> ADP + H+ + Phosphate + UDP-N-acetylmuramoyl-L-alanyl-D-gamma-glutamyl-meso-2,6-diaminopimelate  (cytosol)
   Genes: murE [PA4417]

10. UDP-N-acetylmuramoyl-L-alanyl-D-glutamyl-meso-2,6-diaminopimeloyl-D-alanyl-D-alanine synthetase, EC 6.3.2.10
   D-Alanyl-D-alanine + ATP + UDP-N-acetylmuramoyl-L-alanyl-D-gamma-glutamyl-meso-2,6-diaminopimelate -> ADP + H+ + Phosphate + UDP-N-acetylmuramoyl-L-alanyl-D-glutamyl-meso-2,6-diaminopimeloyl-D-alanyl-D-alanine  (cytosol)
   Genes: murF [PA4416]

11. phospho-N-acetylmuramoyl-pentapeptide-transferase (meso-2,6-diaminopimelate), EC 2.7.8.13
   Undecaprenyl phosphate + UDP-N-acetylmuramoyl-L-alanyl-D-glutamyl-meso-2,6-diaminopimeloyl-D-alanyl-D-alanine -> Undecaprenyl-diphospho-N-acetylmuramoyl-L-alanyl-D-glutamyl-meso-2,6-diaminopimeloyl-D-alanyl-D-alanine + UMP  (cytosol)
   Genes: mraY [PA4415]

12. UDP-N-acetylglucosamine-N-acetylmuramyl-(pentapeptide)pyrophosphoryl-undecaprenol N-acetylglucosamine transferase, EC 2.4.1.227
   UDP-N-acetyl-D-glucosamine + Undecaprenyl-diphospho-N-acetylmuramoyl-L-alanyl-D-glutamyl-meso-2,6-diaminopimeloyl-D-alanyl-D-alanine -> H+ + Undecaprenyl-diphospho-N-acetylmuramoyl-(N-acetylglucosamine)-L-alanyl-D-glutamyl-meso-2,6-diaminopimeloyl-D-alanyl-D-alanine + UDP  (cytosol)
   Genes: murG [PA4412]

13. glucose-1-phosphate thymidylyltransferase
   dTTP + D-Glucose 1-phosphate + H+ -> dTDPglucose + Diphosphate  (cytosol)
   Genes: rmlA [PA5163]

14. dTDPglucose 4,6-dehydratase, EC 4.2.1.46
   dTDPglucose -> dTDP-4-dehydro-6-deoxy-D-glucose + H2O  (cytosol)
   Genes: rmlB [PA5161]

15. dTDP-4-dehydrorhamnose 3,5-epimerase, EC 5.1.3.13
   dTDP-4-dehydro-6-deoxy-D-glucose <-> dTDP-4-dehydro-6-deoxy-L-mannose  (cytosol)
   Genes: rmlC [PA5164]

16. dTDP-4-dehydrorhamnose reductase, EC 1.1.1.133
   dTDP-6-deoxy-L-mannose + NADP+ <-> dTDP-4-dehydro-6-deoxy-L-mannose + H+ + NADPH  (cytosol)
   Genes: rmlD [PA5162]

17. UTP-glucose-1-phosphate uridylyltransferase (irreversible), EC 2.7.7.64, 2.7.7.9
   D-Glucose 1-phosphate + H+ + UTP -> Diphosphate + UDPglucose  (cytosol)
   Genes: galU [PA2023]

18. UDPglucose 6-dehydrogenase, EC 1.1.1.22
   H2O + 2 NAD+ + UDPglucose <-> 3 H+ + 2 NADH + UDP-D-glucuronate  (cytosol)
   Genes: PA3559 or PA2022 or algD [PA3540]

19. glutamine-fructose-6-phosphate transaminase, EC 2.6.1.16
   D-Fructose 6-phosphate + L-Glutamine -> D-Glucosamine 6-phosphate + L-Glutamate  (cytosol)
   Genes: glmS [PA5549]

20. phosphoglucosamine mutase, EC 5.4.2.10
   D-Glucosamine 1-phosphate <-> D-Glucosamine 6-phosphate  (cytosol)
   Genes: glmM [PA4749]

21. glutamate racemase, EC 5.1.1.3
   D-Glutamate <-> L-Glutamate  (cytosol)
   Genes: murI [PA4662]

22. mannose-1-phosphate guanylyltransferase (GDP) reversible, EC 2.7.7.22
   GDP + H+ + D-Mannose 1-phosphate <-> GDP-D-mannose + Phosphate  (cytosol)
   Genes: wbpW [PA5452] or pslB [PA2232] or algA [PA3551]

23. undecaprenyl-diphosphatase
   H2O + Undecaprenyl diphosphate -> H+ + Phosphate + Undecaprenyl phosphate  (cytosol)
   Genes: bacA [PA1959]